Reaction: NADH + H(+) + octacosanoic acid = octacosanal + NAD(+) + H2O
Mass and charge balanced.
Compounds:
- NADH (MNXM10; chebi:57945), C21H27N7O14P2, charge -2, SMILES NC(=O)C1=CN([C@@H]2O[C@H](COP(=O)([O-])OP(=O)([O-])OC[C@H]3O[C@@H](N4C=NC5=C4N=CN=C5N)[C@H](O)[C@@H]3O)[C@@H](O)[C@H]2O)C=CC1
- H(+) (MNXM1; mnx:PROTON), H, charge 1, SMILES [H+]
- octacosanoic acid (MNXM62506; chebi:31001), C28H56O2, charge 0, SMILES CCCCCCCCCCCCCCCCCCCCCCCCCCCC(=O)O
- octacosanal (MNXM65275; chebi:78441), C28H56O, charge 0, SMILES CCCCCCCCCCCCCCCCCCCCCCCCCCCC=O
- NAD(+) (MNXM8; chebi:57540), C21H26N7O14P2, charge -1, SMILES NC(=O)C1=CC=C[N+]([C@@H]2O[C@H](COP(=O)([O-])OP(=O)([O-])OC[C@H]3O[C@@H](N4C=NC5=C4N=CN=C5N)[C@H](O)[C@@H]3O)[C@@H](O)[C@H]2O)=C1
- H2O (WATER; mnx:WATER), H2O, charge 0, SMILES [H]O[H]

The same reaction in each source database:
- ModelSEED: H2O + NAD + octacosanal = NADH + 2 H+ + montanate

Names: aldehyde dehydrogenase [NAD(P)+]; ALDEHYDE-DEHYDROGENASE-NADORNOP+-RXN.c.metaexp.CPD-7833_CPD-7884_NAD_NADH; ALDH; aldehyde:NAD(P)+ oxidoreductase; aldehyde dehydrogenase [NAD(P)(+)]
EC numbers: 1.2.1.5 (aldehyde dehydrogenase [NAD(P)(+)])
Source identifiers: ModelSEED rxn19113
MetaNetX MNXR175283
